# Arabidiol synthase (PEN1, UniProt Q9FR95)

Organism: Arabidopsis thaliana
EC: 4.2.1.124

## Function
Converts oxidosqualene to arabidiol. Minor production of arabidiol 20,21-epoxide.

## Reactions catalysed
(S)-2,3-Epoxysqualene + Water => Arabidiol